Activation of specific nuclear receptors, Transcriptional change leads to Cholestasis, Pathology
Key event relationship 319, AOP-Wiki
Upstream event: Activation of specific nuclear receptors, Transcriptional change
Downstream event: Cholestasis, Pathology

Part of:
- Cholestatic Liver Injury induced by Inhibition of the Bile Salt Export Pump (ABCB11) (AOP 27)